Amiodarone
Mesocricetus auratus, Comparative Toxicogenomics Database, MeSH D000638

Amiodarone results in increased expression of mRNA:
- TGFB1 (PMID 12490602)

Interactions in context:
- pirfenidone inhibits the reaction [Amiodarone results in increased expression of TGFB1 mRNA] (PMID 12832656)
- Vitamin E inhibits the reaction [Amiodarone results in increased expression of TGFB1 mRNA] (PMID 12490602)
